Pathway: L-homocysteine biosynthesis
Organism: Rhodopseudomonas palustris (strain TIE-1)

Class: Amino-acid biosynthesis

Sub-pathway: L-homocysteine from S-adenosyl-L-homocysteine
Step 1 of 1: Adenosylhomocysteinase, gene ahcY (Rpal_4545), UniProt B3QJT3, EC 3.13.2.1
  S-adenosyl-L-homocysteine + H2O = L-homocysteine + adenosine [RHEA:21708]
  Cofactors: NAD(+)
  Location: Cytoplasm
  Function: May play a key role in the regulation of the intracellular concentration of adenosylhomocysteine.
  Evidence for the pathway: by sequence model
